Organism: Homo sapiens
Source: DisGeNet, disease

Members (4):
FDPS, MVD, MVK, SLC17A9

Category: Porokeratosis, Disseminated Superficial Actinic